# SHC3
Type: protein
Organism: Homo sapiens
Identifier: Q92529
Protein name: SHC-transforming protein 3

Curated causal relations that act on it:
- EGFR (Epidermal growth factor receptor) up-regulates SHC3 by binding.
  Evidence (PMID 24212772; Homo sapiens, neuron, brain; GRB2 recruit indirectly through PTB domain-mediated binding of the Shc adaptor): Several tyrosine-based motifs recruit a number of signal transducers to the phosphorylated form of erbb1 such as the adaptor proteins growth-factor-receptor bound-2 (grb2) and src-homology-2-containing (shc).
- NTRK2 (BDNF/NT-3 growth factors receptor) up-regulates SHC3 by binding.
  Evidence (PMID 9507002; Homo sapiens, neuron, brain): Our present study established that n-shc and sck are expressed in a region-specific manner in the brain and that n-shc is a higher affinity adapter molecule than sck for trka and trkb receptors
- ALK (ALK tyrosine kinase receptor) up-regulates SHC3 by phosphorylation.
  Evidence (PMID 12185581; Homo sapiens, lymphoma cell): Anaplastic lymphoma kinase (alk), which turned out to be one of these phosphoproteins, was constitutively activated and associated with the ptb domain of shcc in three neuroblastoma cells. In vitro kinase assay revealed that shcc is a potent substrate of the activated alk kinase. The alk gene locus was significantly amplified in both of these cell lines, suggesting that gene amplification leads to constitutive activation of the alk kinase, which results in hyperphosphorylation of shcc.
- ERBB2 (Receptor tyrosine-protein kinase erbB-2) up-regulates SHC3 by relocalization.
  Evidence (PMID 16729043; Homo sapiens): Erbb3 is characterized by a large number of binding sites for phosphatidylinositol-3-kinase (pi3k), while erbb2 has only few interaction partners with shc as the most frequent one.
- ERBB4 (Receptor tyrosine-protein kinase erbB-4) up-regulates SHC3 by relocalization.
  Evidence (PMID 16729043; Homo sapiens): Like erbb1, erbb4 recruits grb2, shc and stat5.
  Evidence (PMID 16829981; Homo sapiens): Like erbb1, erbb4 recruits grb2, shc and stat5.
- ErbB receptor family (protein family: EGFR, ERBB2, ERBB3, ERBB4) up-regulates SHC3 by relocalization.
  Evidence (PMID 16729043; Homo sapiens; inferred from 70% family members): Like erbb1, erbb4 recruits grb2, shc and stat5.
- sapitinib (chemical) down-regulates SHC3 by chemical inhibition.
  Evidence (PMID 20145185; Homo sapiens, lung cancer cell): In vivo, azd8931 inhibited xenograft growth in a range of models while significantly affecting egfr, erbb2, and erbb3 phosphorylation and downstream signaling pathways, apoptosis, and proliferation.